MNXR165951: 2,3-dihydroxybenzoate 3,4-dioxygenase

Reaction: H(+) + 2-hydroxy-3-(3-oxoprop-1-enyl)but-2-enedioate = 2,3-dihydroxybenzoate + O2
Mass and charge balanced.
Compounds:
- H(+) (MNXM1; mnx:PROTON), H, charge 1, SMILES [H+]
- 2-hydroxy-3-(3-oxoprop-1-enyl)but-2-enedioate (MNXM722843; chebi:58346), C7H4O6, charge -2, SMILES O=C/C=C/C(C(=O)[O-])=C(/O)C(=O)[O-]
- 2,3-dihydroxybenzoate (MNXM455; chebi:36654), C7H5O4, charge -1, SMILES O=C([O-])C1=C(O)C(O)=CC=C1
- O2 (MNXM735438; chebi:15379), O2, charge 0, SMILES O=O
EC numbers: 1.13.11.14 (2,3-dihydroxybenzoate 3,4-dioxygenase)

The same reaction in each source database:
- Rhea 18477: 2,3-dihydroxybenzoate + O2 = 2-hydroxy-3-(3-oxoprop-1-enyl)but-2-enedioate + H(+)
